Reaction: L-phenylalanine,tetrahydrobiopterin:oxygen oxidoreductase(4-hydroxylating)
KEGG reaction R07211

[Equation]
L-Phenylalanine + Tetrahydrobiopterin + Oxygen <=> L-Tyrosine + 4a-Hydroxytetrahydrobiopterin

[Compounds]
- Oxygen (C00007, O2)
- L-Phenylalanine (C00079, C9H11NO2)
- L-Tyrosine (C00082, C9H11NO3)
- Tetrahydrobiopterin (C00272, C9H15N5O3)
- 4a-Hydroxytetrahydrobiopterin (C15522, C9H15N5O4)

[Substrate-product pairs]
- L-Phenylalanine / L-Tyrosine (RC00490)

[Pathways]
- Folate biosynthesis (map00790)
- Metabolic pathways (map01100)

[Enzymes]
- 1.99.1.3 Deleted entry (EC 1.14.16.1)

[Orthologs]
- phenylalanine-4-hydroxylase (phhA, PAH, K00500): human PAH

[Cross-references]
- RHEA: 20276
